MNXR147145: D-glyceraldehyde 3-phosphate:NADP+ oxidoreductase

Reaction: D-glyceraldehyde 3-phosphate (MNXM1372045) + NADP(+) (MNXM5) + H2O (WATER) = 2 H(+) (MNXM1) + (2R)-3-phosphoglycerate (MNXM727604) + NADPH (MNXM738702)
Mass and charge balanced.
Compounds:
- D-glyceraldehyde 3-phosphate (MNXM1372045; chebi:59776), C3H5O6P, charge -2, SMILES O=C[C@H](O)COP(=O)([O-])[O-]
- NADP(+) (MNXM5; chebi:58349), C21H25N7O17P3, charge -3, SMILES NC(=O)C1=CC=C[N+]([C@@H]2O[C@H](COP(=O)([O-])OP(=O)([O-])OC[C@H]3O[C@@H](N4C=NC5=C4N=CN=C5N)[C@H](OP(=O)([O-])[O-])[C@@H]3O)[C@@H](O)[C@H]2O)=C1
- H2O (WATER; mnx:WATER), H2O, charge 0, SMILES [H]O[H]
- H(+) (MNXM1; mnx:PROTON), H, charge 1, SMILES [H+]
- (2R)-3-phosphoglycerate (MNXM727604; chebi:58272), C3H4O7P, charge -3, SMILES O=C([O-])[C@H](O)COP(=O)([O-])[O-]
- NADPH (MNXM738702; chebi:57783), C21H26N7O17P3, charge -4, SMILES NC(=O)C1=CN([C@@H]2O[C@H](COP(=O)([O-])OP(=O)([O-])OC[C@H]3O[C@@H](N4C=NC5=C4N=CN=C5N)[C@H](OP(=O)([O-])[O-])[C@@H]3O)[C@@H](O)[C@H]2O)C=CC1
EC numbers: 1.2.1.9 (glyceraldehyde-3-phosphate dehydrogenase (NADP(+))); 1.2.1.90 (glyceraldehyde-3-phosphate dehydrogenase [NAD(P)(+)])

The same reaction in each source database:
- KEGG R01058 (D-glyceraldehyde 3-phosphate:NADP+ oxidoreductase): D-Glyceraldehyde 3-phosphate + NADP+ + H2O <=> 3-Phospho-D-glycerate + NADPH + H+
- MetaCyc 1.2.1.9-RXN: D-glyceraldehyde 3-phosphate + NADP+ + H2O => 2 H+ + 3-phospho-D-glycerate + NADPH
- Rhea 14669: D-glyceraldehyde 3-phosphate + NADP(+) + H2O = (2R)-3-phosphoglycerate + NADPH + 2 H(+)
- SABIO-RK 1334: D-Glyceraldehyde 3-phosphate + H2O + NADP+ = Glycerate 3-phosphate + H+ + NADPH
- SABIO-RK 9114: D-Glyceraldehyde 3-phosphate + H2O + NADP+ = H+ + NADPH + 3-Phospho-D-glycerate
- ModelSEED rxn00779 (D-glyceraldehyde 3-phosphate:NADP+ oxidoreductase; D-glyceraldehyde-3-phosphate:NADP+ oxidoreductase; NADP-glyceraldehyde phosphate dehydrogenase; NADP-glyceraldehyde-3-phosphate dehydrogenase; R01058; dehydrogenase, glyceraldehyde phosphate (nicotinamide adenine dinucleotide phosphate); glyceraldehyde 3-phosphate dehydrogenase (NADP); glyceraldehyde phosphate dehydrogenase (NADP); glyceraldehyde-3-phosphate dehydrogenase (NADP); glyceraldehyde-3-phosphate dehydrogenase (NADP+); glyceraldehyde-3-phosphate dehydrogenase (nadp+); glyceraldehyde-3-phosphate:NADP reductase; nonphosphorylating glyceraldehyde-3-phosphate dehydrogenase; triosephosphate dehydrogenase): H2O + NADP + Glyceraldehyde3-phosphate = NADPH + 2 H+ + 3-Phosphoglycerate
- VMH D_GLY3PRi: Water + Nicotinamide adenine dinucleotide phosphate + Glyceraldehyde 3-phosphate => Nicotinamide adenine dinucleotide phosphate - reduced + 2 h + 3-Phospho-D-glycerate
